MNXR202174: (R)-salsolinol dopamine-hydrolase (acetaldehyde-forming)

Reaction: (R)-salsolinol + H2O = dopamine + acetaldehyde
Mass and charge balanced.
Compounds:
- (R)-salsolinol (MNXM1368687; chebi:194082), C10H14NO2, charge 1, SMILES C[C@H]1[NH2+]CCC2=C1C=C(O)C(O)=C2
- H2O (WATER; mnx:WATER), H2O, charge 0, SMILES [H]O[H]
- dopamine (MNXM205; chebi:59905), C8H12NO2, charge 1, SMILES [NH3+]CCC1=CC=C(O)C(O)=C1
- acetaldehyde (MNXM75; chebi:15343), C2H4O, charge 0, SMILES CC=O
EC numbers: 3.5.99.12 (salsolinol synthase)

The same reaction in each source database:
- KEGG R13309 ((R)-salsolinol dopamine-hydrolase (acetaldehyde-forming)): (R)-Salsolinol + H2O <=> Dopamine + Acetaldehyde
- Rhea 74851: dopamine + acetaldehyde = (R)-salsolinol + H2O
